Proposed mechanism whereby SM70EE ameliorates learning and memory impairments in mice with an intracerebroventricular injection of amyloidB 1–42 (AB1–42)
Spirulina maxima Extract Ameliorates Learning and Memory Impairments via Inhibiting GSK-3β Phosphorylation Induced by Intracerebroventricular Injection of Amyloid-β 1–42 in Mice. Eun-Jeong Koh, et al. Int J Mol Sci. 2017 Nov;18(11):2401. PMC5713369, F5

Proposed mechanism whereby SM70EE ameliorates learning and memory impairments in mice with an intracerebroventricular injection of amyloid-β 1–42 (Aβ1–42). The 70% ethanol extract of Spirulina maxima (SM70EE) inhibits phosphorylation of GSK3-β, which is regulated by the activation of the brain-derived neurotrophic factor (BDNF)/phosphatidylinositol-3 kinase (pPI3K)/serine/threonine protein kinase (Akt) signaling pathway. → indicates stimulation; ⊥, inhibition, ?, unclear action; APP, amyloid precursor protein; BACE1, β-site APP-cleaving enzyme 1; M1AChR, muscarinic acetylcholine receptor M1; PKC, protein kinase C; TrkB, tropomyosin receptor kinase B.

Possible Homo sapiens genes, matched automatically to the figure's text: BDNF, APP, BACE1
